Automatic matches of the figure's words to Homo sapiens gene names (unchecked): GRB2, EGF, EGFR, PDK1, MTOR
Automatic matches of the figure's words to Mus musculus gene names (unchecked): ras, Grb2, Egf, Egfr, Pdk1, Mtor

Caption: MAPK/ERK and PI3K/Akt/mTOR signaling pathway.
Paper: KRAS: A Druggable Target in Colon Cancer Patients. Francesca Negri, et al. Int J Mol Sci. 2022 Apr;23(8):4120. PMC9027058, F2
Pathway figure: KRAS: A Druggable Target in Colon Cancer Patients
